Pathway figure: First hypothesis of the jadomycin biosynthetic pathway
Paper: Biosynthesis and Total Synthesis Studies on The Jadomycin Family of Natural Products. Ehesan U. Sharif, et al. European J Org Chem. ;2012(11):10.1002/ejoc.201101609. PMC3871192, SF1
